PRPS2: innate immunity interactions
Curated in InnateDB. Organism: Homo sapiens.

PRPS2 interacts with ELAVL1 (physical association; PRPS2 rna). anti bait coimmunoprecipitation, epithelial cell, cervical cancer cell line, PMID 19322201